# Rnf144b (ring finger protein 144B)

Organism: Mus musculus
Source: UbiBrowser, known E3 ligase substrates

E3 family: RING

Substrates (1):
- Lcmt2 (leucine carboxyl methyltransferase 2): PMID 22199232
